Text mining of the figure suggests these Homo sapiens genes: UROS, UROD, CPO

Caption: Heme biosynthesis pathway. ALA: 5-aminolevulinic acid, ALAS: ALA synthase, PBGS: porphobilinogen synthase, ALAD: ALA dehydratase, PBGD: porphobilinogen deaminase, UROS: uroporphyrinogen synthase, UROD: uroporphyrinogen decarboxylase, PBR: peripheral-type benzodiazepine receptor, CPO: coproporphyrinogen III oxidase, PPO: protoporphyrinogen IX oxidase, FC: Ferrochelatase, IMM: inner mitochondrial membrane, IMS: intermembrane space, OMM: outer mitochondrial membrane.
Paper: Synthesis, Delivery and Regulation of Eukaryotic Heme and Fe-S Cluster Cofactors. Dulmini P. Barupala, et al. Arch Biochem Biophys. ;592:60-75. PMC4784227, F4
Pathway figure: Heme biosynthesis pathway
